MNXR144894: nitrous-oxide reductase precursor

Reaction: ubiquinol-8 (MNXM191) + nitrous oxide (MNXM738430) = N2 (MNXM51036) + ubiquinone-2 (MNXM723089) + H2O (WATER)
Not balanced or not checked.

The same reaction in each source database:
- ModelSEED rxn13864 (nitrous-oxide reductase precursor; NOSR): Nitrous oxide + Ubiquinol-8 = H2O + N2 + Q
